Nucleosides
Homo sapiens, Comparative Toxicogenomics Database, MeSH D009705

Effects on cell and tissue processes:
- [sodium chromate(VI) results in increased positive regulation of DNA catabolic process] which results in increased oxidation of Nucleosides, in A549 Cells (PMID 19839025)
- [sodium chromate(VI) results in increased positive regulation of DNA catabolic process] which results in increased oxidation of Nucleosides, in Bronchi, Epithelial Cells, Cell Line, Transformed (PMID 19839025)
